# (GlcNAc)2 (LFuc)1 (Man)3 (Xyl)1 (Asn)1
KEGG glycan G05718

## Properties
- Mass: 1171.1 (Asn)
- Composition: (GlcNAc)2 (LFuc)1 (Man)3 (Xyl)1 (Asn)1

## Cross-references
- CCSD
- GlyTouCan: G00925PQ
- JCGGDB: JCGG-STR026941
